Enzyme: MINK1 (misshapen like kinase 1)
Organism: Homo sapiens
Source: iPTMnet

Substrates (phosphorylation sites) (3):
- MINK1 (misshapen like kinase 1): T187 (neXtProt); T191 (neXtProt); Y193 (neXtProt); PMID 12507505
- PRICKLE1 (prickle planar cell polarity protein 1): T370 (neXtProt); PMID 22037766
- SMAD1 (SMAD family member 1): T322 (neXtProt); T322 (UniProt); PMID 21690388
